Thiamine Metabolism in Mus musculus
Subsystem of iMM1415, a genome-scale metabolic model of Mus musculus. It holds 6 reactions and 2 genes.

reaction | equation | compartment | EC | gene rule | PMID
Thiamin pyrophosphatase, mitochondrial | H2O + Thiamine diphosphate → H+ + Phosphate + Thiamin monophosphate | mitochondria | 3.6.1.-, 3.6.1.15 | - | -
Thiamin pyrophosphatase | H2O + Thiamine diphosphate → H+ + Phosphate + Thiamin monophosphate | cytosol | 3.6.1.-, 3.6.1.15 | - | -
Thiamin phosphatase | H2O + Thiamin monophosphate → Phosphate + Thiamin | cytosol | 3.1.3.2 | - | -
Thiamine diphosphokinase | ATP C10H12N5O13P3 + Thiamin → AMP C10H12N5O7P + H+ + Thiamine diphosphate | cytosol | 2.7.6.2 | Tpk1 | -
Thiamine diphosphate kinase | ATP C10H12N5O13P3 + Thiamine diphosphate → ADP C10H12N5O10P2 + Thiamin triphosphate C12H16N4O10P3S | cytosol | 2.7.6.2, 2.7.4.15 | - | -
Thiamine-triphosphatase | H2O + Thiamin triphosphate C12H16N4O10P3S → H+ + Phosphate + Thiamine diphosphate | cytosol | 3.6.1.28 | Thtpa | -

Genes: Tpk1, Thtpa